Pathway figure: Diverse cancer resistance mechanisms of organisms across the tree of life
Paper: Advancing cancer research via comparative oncology. Orsolya Vincze, et al. Nat Rev Cancer. 2025 Sep;25(9). PMC12483146, F1

Caption: Animals exhibit diverse proposed cancer resistance mechanisms, including DNA protection (e.g. e.g. efficient genotoxic drug efflux mediated by the ATP-binding cassette transporters in bats protects the DNA51), efficient DNA repair (e.g., high levels of cold-inducible RNA-binding protein (CIRBP) and replication protein A2 (RPA2) are present in bowhead whale fibroblasts and increase the efficiency and fidelity of DNA repair32), effective elimination of damaged cells (e.g., high rates of p53-mediated apoptosis in response to DNA damage in elephants39), preventing clonal expansion of pre-malignant cells (e.g., naked mole rat fibroblasts secrete extremely high molecular weight hyaluronan acting as signal to CD44 receptors and triggering early contact inhibition52), elimination of over-proliferating pre-malignant cells (e.g. blind mole rat cells express very low levels of DNA methyltransferase 1 that fails to maintain DNA methylation on retrotransposable elements during rapid cell proliferation; derepression of RTEs triggers the formation of cytoplasmic RNA-DNA hybrids, which activate the cGAS-STING pathway and induce concerted cell death40), and removal of cancer cells via cell competition (e.g., in fruit flies, genetically fitter cells eliminate neighboring abnormal cells, such as those with mutations or altered polarity, through apoptosis triggered by signaling imbalances, innate immune responses, or mechanical stress53)
